# 6,7-dimethyl-8-ribityllumazine synthase (gene RIBH, UniProt B9KFN9, HMDBP13882); also called DMRL synthase, LS, Lumazine synthase

Organism: Campylobacter lari RM2100
EC: 2.5.1.78
Specific function: Catalyzes the formation of 6,7-dimethyl-8-ribityllumazine by condensation of 5-amino-6-(D-ribitylamino)uracil with 3,4-dihydroxy-2-butanone 4-phosphate. This is the penultimate step in the biosynthesis of riboflavin.
Domains: DMRL_synthase (PF00885)

## Pathways
Biosynthesis of cofactors (map01240); Biosynthesis of secondary metabolites (map01110); riboflavin biosynthesis; Riboflavin metabolism (map00740)

## Associated metabolites
Lumazine

## Gene Ontology
Biological process: riboflavin biosynthetic process
Cellular component: riboflavin synthase complex
Molecular function: 6,7-dimethyl-8-ribityllumazine synthase activity

## References
PMID 18713059